DCTN6: pathway-derived functional interactions
Reactome functional interaction network. Organism: Homo sapiens.

- DCTN6 acts on [activation] AR, FKBP4, HSP90AA1, HSP90AB1, NR3C1, NR3C2, PGR, PTGES3.
- DCTN6 is acted on by [activation] RAB18, RAB3GAP1, RAB3GAP2.
- DCTN6 is functionally linked, without direction, to [same complex, shared input] ACTR10, ACTR1A, ANK1, ANK2, ANK3, ARCN1, BET1, BICD1, CAPZA1, CAPZA2, CAPZA3, CAPZB, CD55, CD59, CENPE, CLIP1, COPA, COPB1, COPB2, COPE, COPG1, COPG2, COPZ1, COPZ2, DCTN1, DCTN2, DCTN3, DCTN4, DCTN5, DNAH1, DNAH5, DNAH8, DYNC1H1, DYNC1I1, DYNC1I2, DYNC1LI1, DYNC1LI2, DYNLL1, DYNLL2, FOLR1, GALNT1, GALNT2, HEL-36, INS, KDELR1, KIF11, KIF15, KIF18A, KIF22, KIF23, KIF26A, KIF2A, KIF2B, KIF2C, KIF3A, KIF3B, KIF3C, KIF4A, KIF4B, KIF5A, KIFAP3, KLC1, KLC2, PAFAH1B1, RAB1B, RAB6A, RACGAP1, SPTA1, SPTAN1, SPTB, SPTBN1, SPTBN2, SPTBN4, SPTBN5, TMED10, TMED2, TMED3, TMED7, TMED9, USO1, YKT6.
- DCTN6 is functionally linked, without direction, to [shared input] ACTR1B, COG1, COG2, COG3, COG4, COG5, COG6, COG7, COG8, GOLGA2, GOLGB1, GORASP1, HLA-DPA1, HLA-DPB1, HLA-DQA1, HLA-DQA2, HLA-DQB1, HLA-DQB2, HLA-DRA, HLA-DRB1, HLA-DRB3, HLA-DRB4, HLA-DRB5, OSBPL1A, RAB7A, RILP, TMEM115.